Organism: Chlorobium phaeovibrioides (strain DSM 265 / 1930) (Prosthecochloris vibrioformis (strain DSM 265))

Sub-pathway: S-adenosyl-L-methionine from L-methionine
Step 1 of 1: S-adenosylmethionine synthase, gene metK (Cvib_1121), UniProt A4SF76, EC 2.5.1.6
  L-methionine + ATP + H2O = S-adenosyl-L-methionine + phosphate + diphosphate [RHEA:21080]
  Cofactors: Mg(2+), K(+)
  Location: Cytoplasm
  Function: Catalyzes the formation of S-adenosylmethionine (AdoMet) from methionine and ATP. The overall synthetic reaction is composed of two sequential steps, AdoMet formation and the subsequent tripolyphosphate hydrolysis which occurs prior to release of AdoMet from the enzyme.
  Evidence for the pathway: by sequence model

Pathway: S-adenosyl-L-methionine biosynthesis (amino-acid biosynthesis) in Chlorobium phaeovibrioides (strain DSM 265 / 1930) (Prosthecochloris vibrioformis (strain DSM 265)).
